MNXR131285: 3-hydroxybenzoate 6-monooxygenase

Reaction: 3-hydroxybenzoate (MNXM1091763) + H(+) (MNXM1) + O2 (MNXM735438) + NADPH (MNXM738702) = NADP(+) (MNXM5) + 2,5-dihydroxybenzoate (MNXM850) + H2O (WATER)
Mass and charge balanced.
Compounds:
- 3-hydroxybenzoate (MNXM1091763; chebi:16193), C7H5O3, charge -1, SMILES O=C([O-])C1=CC=CC(O)=C1
- H(+) (MNXM1; mnx:PROTON), H, charge 1, SMILES [H+]
- O2 (MNXM735438; chebi:15379), O2, charge 0, SMILES O=O
- NADPH (MNXM738702; chebi:57783), C21H26N7O17P3, charge -4, SMILES NC(=O)C1=CN([C@@H]2O[C@H](COP(=O)([O-])OP(=O)([O-])OC[C@H]3O[C@@H](N4C=NC5=C4N=CN=C5N)[C@H](OP(=O)([O-])[O-])[C@@H]3O)[C@@H](O)[C@H]2O)C=CC1
- NADP(+) (MNXM5; chebi:58349), C21H25N7O17P3, charge -3, SMILES NC(=O)C1=CC=C[N+]([C@@H]2O[C@H](COP(=O)([O-])OP(=O)([O-])OC[C@H]3O[C@@H](N4C=NC5=C4N=CN=C5N)[C@H](OP(=O)([O-])[O-])[C@@H]3O)[C@@H](O)[C@H]2O)=C1
- 2,5-dihydroxybenzoate (MNXM850; chebi:58044), C7H5O4, charge -1, SMILES O=C([O-])C1=C(O)C=CC(O)=C1
- H2O (WATER; mnx:WATER), H2O, charge 0, SMILES [H]O[H]
EC numbers: 1.14.13.24 (3-hydroxybenzoate 6-monooxygenase)

The same reaction in each source database:
- SABIO-RK 12394: H+ + NADPH + O2 + 3-Hydroxybenzoate = H2O + NADP+ + 2,5-Dihydroxybenzoate
